Enzyme: tentoxilysin
EC 3.4.24.68
Class: Hydrolases > Acting on peptide bonds (peptidases) > Metalloendopeptidases
Also called: tetanus neurotoxin

[Reaction]
  Hydrolysis of -Gln76!Phe- bond in synaptobrevin (also known as neuronal vesicle-associated membrane protein, VAMP)

[Comment]
  Zinc enzyme produced by Clostridium tetani. Proenzyme of 150 kDa is processed to disulfide-linked subunits of 100 and 50 kDa, the latter being responsible for the endopeptidase activity. Weakly inhibited by captopril, and phosphoramidon. The clostridial neurotoxins disable the neuroexocytosis apparatus, and have been described as the most toxic substances known. Tentoxilysin acts at the spinal inhibitory interneurons, blocking the release of various neurotransmitters to produce spastic paralysis. Type example of peptidase family M27 (tentoxilysin family)

[Orthologs]
  tentoxilysin (tetX, K08644)

[History]
  EC 3.4.24.68 created 1995

[References]
  Izumi H et al. Nucleotide sequence of a cDNA clone encoding a major allergenic protein in rice seeds. Homology of the deduced amino acid sequence with members of alpha-amylase/trypsin inhibitor family. FEBS Lett 302:213-6 (1992) PMID:1376283
  Schiavo G et al. Tetanus and botulinum-B neurotoxins block neurotransmitter release by proteolytic cleavage of synaptobrevin. Nature 359:832-5 (1992) PMID:1331807
  Schiavo G et al. Botulinum neurotoxins are zinc proteins. J Biol Chem 267:23479-83 (1992) PMID:1429690
  Montecucco C and Schiavo G. Mechanism of action of tetanus and botulinum neurotoxins. Mol Microbiol 13:1-8 (1994) PMID:7527117
  Schiavo G and Montecucco C. Tetanus and botulism neurotoxins: isolation and assay. Methods Enzymol 248:643-52 (1995) PMID:7674951
